MAP2K1: pathway-derived functional interactions
Reactome functional interaction network. Organism: Homo sapiens.

- MAP2K1 acts on [activation, catalysis, inhibition, same complex, same reaction, shared input] KSR1, RAF1.
- MAP2K1 acts on [activation, catalysis, inhibition, same complex, shared input] BRAF, YWHAB.
- MAP2K1 acts on [activation] FOXM1, GLI2, MAPK14, PLA2G4A, RUSC1, STAT3.
- MAP2K1 acts on [catalysis, inhibition, same complex, shared input] HRAS, KRAS, NRAS.
- MAP2K1 acts on and is acted on by [activation, catalysis, same complex, same reaction, shared input] MAP2K2, MAPK1.
- MAP2K1 acts on and is acted on by [catalysis, same complex, shared input] ARAF, MARK3.
- MAP2K1 is acted on by [activation, catalysis, inhibition, same complex, same reaction, shared input] MAPK3.
- MAP2K1 is acted on by [activation, catalysis] MAP3K8.
- MAP2K1 is acted on by [activation, predicted] RAC1.
- MAP2K1 is acted on by [activation, same complex, shared input] SFN, YWHAE, YWHAG, YWHAH, YWHAQ, YWHAZ.
- MAP2K1 is acted on by [activation, same reaction] CDK4, IL2, IL2RA, IL2RB, IL2RG, IQGAP1, JAK1, JAK3, LCK.
- MAP2K1 is acted on by [activation] CDK5R1, DCC, EFNB1, EFNB2, EFNB3, EPHB1, ERBB2, ERBB3, GAB1, GAB2, GRB2, IL6, IL6R, IL6ST, JAK2, MAP3K1, MAP3K7, NRG1, NTN1, PAK1, PIK3CA, PIK3R1, PPP2CA, PPP2R1A, PPP2R2B, PRKCD, PTPN11, SHC1, SHH, SOS1, SRC.
- MAP2K1 is acted on by [catalysis] CDK1.
- MAP2K1 is acted on by [expression control] CTCF, CTCFL.
- MAP2K1 is functionally linked, without direction, to [same complex, same reaction] CCL11, CCL4, EDN1, F2, FLJ00404.
- MAP2K1 is functionally linked, without direction, to [same complex, shared input] AGK, AKAP9, FAM131B, IL17RD, KIAA1549, LAMTOR2, LAMTOR3, PAPSS1, RAP1A, SND1, TRIM24, WDR83.
- MAP2K1 is functionally linked, without direction, to [same reaction] STAT1.
- MAP2K1 is inhibited by (-) [inhibition, predicted] PRKCE.
- MAP2K1 is inhibited by (-) [inhibition] PEBP1, PRKCQ.